Pathway: L-serine biosynthesis
Organism: Pseudomonas paraeruginosa (strain DSM 24068 / PA7) (Pseudomonas aeruginosa (strain PA7))

Class: Amino-acid biosynthesis

Sub-pathway: L-serine from 3-phospho-D-glycerate
Step 2 of 3: Phosphoserine aminotransferase, gene serC (PSPA7_1962), UniProt A6V2Q8, EC 2.6.1.52
  O-phospho-L-serine + 2-oxoglutarate = 3-phosphooxypyruvate + L-glutamate [RHEA:14329]
  4-(phosphooxy)-L-threonine + 2-oxoglutarate = (R)-3-hydroxy-2-oxo-4-phosphooxybutanoate + L-glutamate [RHEA:16573]
  Cofactors: pyridoxal 5'-phosphate
  Location: Cytoplasm
  Evidence for the pathway: by sequence model
